Olfr720 (MGI:MGI:3030554)
Organism: Mus musculus
Type: Gene Ontology causal activity model

Annotated activities:
- Or2t6 acts causally upstream of or within G protein-coupled receptor signaling pathway [sequence alignment: PMID 14611657]
- Or2t6 acts causally upstream of or within sensory perception of smell [sequence alignment: PMID 14611657]
- Or2t6 has olfactory receptor activity [sequence alignment: PMID 14611657]
Other statements:
- Or2t6 (located in membrane) [sequence alignment: PMID 14611657]